Pathway figure: Biological Properties of Vitamins of the B-Complex, Part 1: Vitamins B1, B2, B3, and B5
Paper: Biological Properties of Vitamins of the B-Complex, Part 1: Vitamins B1, B2, B3, and B5. Marcel Hrubša, et al. Nutrients. 2022 Feb;14(3):484. PMC8839250, F10
Text mining of the figure suggests these Homo sapiens genes: NAPRT, NRK, NAMPT, QPRT

Caption: NAD synthesis pathways in mammals. Biochemical reactions involved in production of NAD from dietary sources. The blue arrow indicates activity of NAD+-consuming enzymes and entry of thus released nicotinamide into the salvage pathway. See text for detailed description.
